sjd_map (SBML model, repository Nurtal/IDT_SjS_map) (part 3 of 5)

Created with CaSQ 1.4.4

- CCL13: levels 0-1; KEGG hsa04064. CaSQ-computed function: NFKB2RELB_complex
- CCL19_Secreted_molecules: levels 0-1; KEGG hsa04064. CaSQ-computed function: NFKB2RELB_complex
- CCL21_Secreted_molecules: levels 0-1; KEGG hsa04064. CaSQ-computed function: NFKB2RELB_complex
- MT2A: levels 0-1. https://reactome.org/content/detail/R-HSA-877300 CaSQ-computed function: MT2A_rna
- FCGR1BP: levels 0-1. https://reactome.org/content/detail/R-HSA-877300 CaSQ-computed function: FCGR1BP_rna
- NCAM1: levels 0-1. https://reactome.org/content/detail/R-HSA-877300 CaSQ-computed function: NCAM1_rna
- PML: levels 0-1. https://reactome.org/content/detail/R-HSA-877300 CaSQ-computed function: PML_rna
- BIRC2_Cell_1: levels 0-1; KEGG hsa04064. CaSQ-computed function: BIRC2_Cell&RIPK1TRAF2TRAF5_complex
- CFLAR: levels 0-1; KEGG hsa04668; KEGG hsa04210. CaSQ-computed function: CFLAR_rna
- MAX_phosphorylated: levels 0-1; KEGG hsa04010. CaSQ-computed function: MAPK11121314_phosphorylated
- DUSP5: levels 0-1; fixed; KEGG hsa04010. CaSQ-computed function: DUSP5
- DUSP6: levels 0-1; fixed; KEGG hsa04010. CaSQ-computed function: DUSP6
- XIAP_Cell: levels 0-1; KEGG hsa04210. CaSQ-computed function: XIAP_rna
- MDM2_Cell: levels 0-1; KEGG hsa04115. CaSQ-computed function: MDM2_rna
- GORAB: levels 0-1; fixed; KEGG hsa04115. CaSQ-computed function: GORAB
- MDM2_Cell_active: levels 0-1; KEGG hsa04115. CaSQ-computed function: MDM2_Cell&AKT&!GORAB
- TNFRSF10A_rna: levels 0-1; KEGG hsa04115. CaSQ-computed function: TP53_phosphorylated
- SESN1_rna: levels 0-1; KEGG hsa04115. CaSQ-computed function: TP53_phosphorylated
- RRM2_rna: levels 0-1; KEGG hsa04115. CaSQ-computed function: TP53_phosphorylated
- CD82_rna: levels 0-1; KEGG hsa04115. CaSQ-computed function: TP53_phosphorylated
- SHISA5_rna: levels 0-1; KEGG hsa04115. CaSQ-computed function: TP53_phosphorylated
- BST2: levels 0-1. CaSQ-computed function: BST2_rna
- XAF1: levels 0-1. CaSQ-computed function: XAF1_rna
- GBP2: levels 0-1. https://reactome.org/content/detail/R-HSA-877300 CaSQ-computed function: GBP2_rna
- MX2: levels 0-1. CaSQ-computed function: MX2_rna
- MX1: levels 0-1. CaSQ-computed function: MX1_rna
- GBP1: levels 0-1. https://reactome.org/content/detail/R-HSA-877300 CaSQ-computed function: GBP1_rna
- GBP3: levels 0-1. https://reactome.org/content/detail/R-HSA-877300 CaSQ-computed function: GBP3_rna
- GBP4: levels 0-1. https://reactome.org/content/detail/R-HSA-877300 CaSQ-computed function: GBP4_rna
- GBP6: levels 0-1. https://reactome.org/content/detail/R-HSA-877300 CaSQ-computed function: GBP6_rna
- GBP5: levels 0-1. https://reactome.org/content/detail/R-HSA-877300 CaSQ-computed function: GBP5_rna
- CISH: levels 0-1. CaSQ-computed function: CISH_rna
- RIPK1_rna: levels 0-1; KEGG hsa04217. CaSQ-computed function: STAT1STAT2IRF9_complex_nucleus
- RIPK1_Cell_active: levels 0-1. https://reactome.org/content/detail/R-HSA-168898 https://reactome.org/content/detail/R-HSA-937061 CaSQ-computed function: (TRAILTRAILR_complex|EIF2AK2_space_homodimer|TICAM1)&RIPK1_Cell
- RIPK3: levels 0-1. https://reactome.org/content/detail/R-HSA-168898 https://reactome.org/content/detail/R-HSA-937061 CaSQ-computed function: !TNFAIP3&!RIPK1_Cell_active
- FAS_rna: levels 0-1; KEGG hsa04210. CaSQ-computed function: TP53_phosphorylated
- MARCHF8: levels 0-1. CaSQ-computed function: BST2
- XIAP_Cell_active: levels 0-1. CaSQ-computed function: XIAP_Cell&!XAF1
- ETS1_rna: levels 0-1. CaSQ-computed function: SP100
- ETS1: levels 0-1. CaSQ-computed function: ETS1_rna
- SP100: levels 0-1. https://reactome.org/content/detail/R-HSA-877300 CaSQ-computed function: SP100_rna
- MMP9: levels 0-1. CaSQ-computed function: ETS1
- Matrix_degradation_phenotype: levels 0-1. CaSQ-computed function: MMP9
- Angiogenesis_phenotype: levels 0-1. CaSQ-computed function: (CXCL10_Secreted_molecules|CXCL1_Secreted_molecules|CCL2_Secreted_molecules|CCL5_Secreted_molecules|CXCL2)&!CD82_rna
- VEGFA: levels 0-1; fixed. CaSQ-computed function: VEGFA
- MIR181D_antisense_rna: levels 0-1; fixed. CaSQ-computed function: MIR181D_antisense_rna
- GLUT1_rna: levels 0-1; fixed. CaSQ-computed function: GLUT1_rna
- GLUT1: levels 0-1. CaSQ-computed function: GLUT1_rna
- FLT3LG: levels 0-1; fixed. CaSQ-computed function: FLT3LG
- CXCL1_Extracellular_ligands: levels 0-1; fixed. CaSQ-computed function: CXCL1_Extracellular_ligands
- CD8086: levels 0-1. CaSQ-computed function: CD8086_rna
- HLAC: levels 0-1. CaSQ-computed function: HLAC_rna
- HLAB: levels 0-1. CaSQ-computed function: HLAB_rna
- HLAA: levels 0-1. CaSQ-computed function: HLAA_rna
- HLAG: levels 0-1. CaSQ-computed function: HLAG_rna
- HLAH: levels 0-1. CaSQ-computed function: HLAH_rna
- HLADRA: levels 0-1. https://reactome.org/content/detail/R-HSA-877300 CaSQ-computed function: HLADRA_rna
- HLADRB4: levels 0-1. https://reactome.org/content/detail/R-HSA-877300 CaSQ-computed function: HLADRB4_rna
- HLADQA1: levels 0-1. https://reactome.org/content/detail/R-HSA-877300 CaSQ-computed function: HLADQA1_rna
- HLADQA2: levels 0-1. https://reactome.org/content/detail/R-HSA-877300 CaSQ-computed function: HLADQA2_rna
- IFI27_rna: levels 0-1. CaSQ-computed function: STAT1STAT2IRF9_complex_nucleus
- IFI27: levels 0-1. CaSQ-computed function: IFI27_rna
- LXA4: levels 0-1; fixed. https://reactome.org/content/detail/R-HSA-380108 CaSQ-computed function: LXA4
- CCL23: levels 0-1; fixed. https://reactome.org/content/detail/R-HSA-380108 CaSQ-computed function: CCL23
- CCL21_Extracellular_ligands: levels 0-1; fixed. https://reactome.org/content/detail/R-HSA-380108 CaSQ-computed function: CCL21_Extracellular_ligands
- XCL1: levels 0-1; fixed. https://reactome.org/content/detail/R-HSA-380108 CaSQ-computed function: XCL1
- XCL2: levels 0-1; fixed. https://reactome.org/content/detail/R-HSA-380108 CaSQ-computed function: XCL2
- CD80: levels 0-1; fixed. CaSQ-computed function: CD80
- CD86: levels 0-1; fixed. CaSQ-computed function: CD86
- NFKBIA: levels 0-1. https://reactome.org/content/detail/R-HSA-983705 https://reactome.org/content/detail/R-HSA-2871837 https://reactome.org/content/detail/R-HSA-9758274 https://reactome.org/content/detail/R-HSA-168164 https://reactome.org/content/detail/R-HSA-975138 CaSQ-computed function: NFKBIA_rna
- SHISA5: levels 0-1. CaSQ-computed function: SHISA5_rna
- CCL3: levels 0-1. CaSQ-computed function: IRF5_nucleus
- CCL4: levels 0-1. CaSQ-computed function: IRF5_nucleus|RELANFKB1_complex
- MDM2_rna: levels 0-1; KEGG hsa04115. CaSQ-computed function: TP53_phosphorylated
- STAT3_phosphorylated: levels 0-1. CaSQ-computed function: JAK2_phosphorylated
- STAT3_space_homodimer_phosphorylated_Cell: levels 0-1. CaSQ-computed function: STAT3_phosphorylated
- STAT3_space_homodimer_phosphorylated_nucleus: levels 0-1. CaSQ-computed function: STAT3_space_homodimer_phosphorylated_Cell

Logical rules
- IFNAIFNAR_complex: level 1 if IFNA_Extracellular_ligands = 1 and IFNAR_complex = 1; otherwise 0
   inputs: IFNA_Extracellular_ligands (activates), IFNAR_complex (activates)
- IFNBIFNAR_complex: level 1 if IFNB1_Extracellular_ligands = 1 and IFNAR_complex = 1; otherwise 0
   inputs: IFNB1_Extracellular_ligands (activates), IFNAR_complex (activates)
- STAT1STAT2IRF9_complex_Cell: level 1 if IRF9 = 1 and STAT1STAT2_complex = 1; otherwise 0
   inputs: IRF9 (activates), STAT1STAT2_complex (activates)
- STAT1STAT2_complex: level 1 if STAT1_phosphorylated = 1 and STAT2_phosphorylated = 1; otherwise 0
   inputs: STAT1_phosphorylated (activates), STAT2_phosphorylated (activates)
- STAT1STAT2IRF9_complex_nucleus: level 1 if STAT1STAT2IRF9_complex_Cell = 1 and KPNB1 = 1; otherwise 0
   inputs: STAT1STAT2IRF9_complex_Cell (activates), KPNB1 (activates)
- IRAK4IRAK12IRAKM_complex: level 1 if MYD88 = 1 or TLR1TLR2CD14_complex = 1 or TLR2TLR6CD36_complex = 1; otherwise 0
   inputs: MYD88 (activates), TLR1TLR2CD14_complex (activates), TLR2TLR6CD36_complex (activates)
   https://reactome.org/content/detail/R-HSA-975138 https://reactome.org/content/detail/R-HSA-975871 https://reactome.org/content/detail/R-HSA-975155
- RIPK1TRAF2TRAF5_complex: level 1 if TRADD = 1; otherwise 0
   inputs: TRADD (activates)
- NFKB2RELB_complex: level 1 if CHUKCHUK_complex = 1 or PRMT5 = 1 or NFKB2_rna = 1; otherwise 0
   inputs: CHUKCHUK_complex (activates), PRMT5 (activates), NFKB2_rna (activates)
   PMID 38156384, PMID 23684423
- LPSCD14TL4LY96_complex: level 1 if LPS_simple_molecule = 1 and TLR4LY96_complex = 1; otherwise 0
   inputs: LPS_simple_molecule (activates), TLR4LY96_complex (activates)
   https://reactome.org/content/detail/R-HSA-166016 https://reactome.org/content/detail/R-HSA-168898 https://reactome.org/content/detail/R-HSA-937061
- BAFFAPRILTACI_complex: level 1 if TNFSF13 = 1 and TNFRSF13B = 1 or TNFSF13B_Extracellular_ligands = 1 and TNFRSF13B = 1; otherwise 0
   inputs: TNFSF13 (activates), TNFRSF13B (activates), TNFSF13B_Extracellular_ligands (activates)
   https://reactome.org/content/detail/R-HSA-5668541 https://reactome.org/content/detail/R-HSA-5668541
- TLR8ssRNA_complex: level 1 if ssRNA_simple_molecule = 1; otherwise 0
   inputs: ssRNA_simple_molecule (activates)
   https://reactome.org/content/detail/R-HSA-168181 https://reactome.org/content/detail/R-HSA-168898
- TAB1TAB2TAB3_complex: level 1 if TRAF6 = 1 or RIPK1TRAF2TRAF5_complex = 1; otherwise 0
   inputs: TRAF6 (activates), RIPK1TRAF2TRAF5_complex (activates)
   https://reactome.org/content/detail/R-HSA-168164 https://reactome.org/content/detail/R-HSA-975138 https://reactome.org/content/detail/R-HSA-975871 https://reactome.org/content/detail/R-HSA-975155
- CHUKIKBKBIKBKG_complex: level 1 if (MAP3K7_phosphorylated = 1 or EDARADD = 1 or LTATNFR2_complex = 1 or AKT = 1 or RIPK1TRAF2TRAF5_complex = 1 or CARD11BCL10MALT1_complex = 1 or GBP1 = 1 or GBP5 = 1 or VEGFAVEGFR2_complex = 1 or BAFFBAFFR_complex = 1 or TRAF6 = 1 or RSAD2 = 1) and NLRC5 = 0 and NLRX1 = 0 and USP18 = 0 and IKBIP = 0; otherwise 0
   inputs: MAP3K7_phosphorylated (activates), EDARADD (activates), LTATNFR2_complex (activates), NLRC5 (inhibits), NLRX1 (inhibits), USP18 (inhibits), IKBIP (inhibits), AKT (activates), RIPK1TRAF2TRAF5_complex (activates), CARD11BCL10MALT1_complex (activates), GBP1 (activates), GBP5 (activates), VEGFAVEGFR2_complex (activates), BAFFBAFFR_complex (activates), TRAF6 (activates), RSAD2 (activates)
   PMID 38156384, PMID 33159795, PMID 22513453, PMID 36362017
   https://reactome.org/content/detail/R-HSA-983705 https://reactome.org/content/detail/R-HSA-2871837 https://reactome.org/content/detail/R-HSA-9758274 https://reactome.org/content/detail/R-HSA-168164 https://reactome.org/content/detail/R-HSA-975138 https://reactome.org/content/detail/R-HSA-975871
- RELANFKB1_complex: level 1 if NFKB1RELA_complex = 1; otherwise 0
   inputs: NFKB1RELA_complex (activates)
   https://reactome.org/content/detail/R-HSA-983705 https://reactome.org/content/detail/R-HSA-2871837 https://reactome.org/content/detail/R-HSA-9758274
- TLR1TLR2CD14_complex: level 1 if PG_simple_molecule = 1; otherwise 0
   inputs: PG_simple_molecule (activates)
   PMID 30671484
   https://reactome.org/content/detail/R-HSA-181438 https://reactome.org/content/detail/R-HSA-168179 https://reactome.org/content/detail/R-HSA-168898
- TLR4LY96_complex: level 1 if TLR4_rna = 1; otherwise 0
   inputs: TLR4_rna (activates)
- TLR10LTLR10_complex: level 1 if TLR10_ligand_simple_molecule = 1; otherwise 0
   inputs: TLR10_ligand_simple_molecule (activates)
   https://reactome.org/content/detail/R-HSA-168142 https://reactome.org/content/detail/R-HSA-168898
- TLR3dsRNAPolyIC_complex: level 1 if dsRNApolyIC_simple_molecule = 1; otherwise 0
   inputs: dsRNApolyIC_simple_molecule (activates)
   https://reactome.org/content/detail/R-HSA-168164 https://reactome.org/content/detail/R-HSA-168898
- TLR5flagellin_complex: level 1 if flagellin_simple_molecule = 1; otherwise 0
   inputs: flagellin_simple_molecule (activates)
   https://reactome.org/content/detail/R-HSA-168176 https://reactome.org/content/detail/R-HSA-168898
- TNFTNFR1_complex: level 1 if TNF_Extracellular_ligands = 1; otherwise 0
   inputs: TNF_Extracellular_ligands (activates)
- IKBKETBK1_complex: level 1 if TRAF3 = 1; otherwise 0
   inputs: TRAF3 (activates)
   https://reactome.org/content/detail/R-HSA-168164 https://reactome.org/content/detail/R-HSA-937061
- MTORC1_complex: level 1 if AKT = 1; otherwise 0
   inputs: AKT (activates)
   PMID 37322372
- LTATNFR2_complex: level 1 if LTA = 1 and TNFRSF1B = 1; otherwise 0
   inputs: LTA (activates), TNFRSF1B (activates)
   PMID 34108972
   https://reactome.org/content/detail/R-HSA-5668541
- CpG_DNATLR9_complex: level 1 if CpG_DNA_simple_molecule = 1; otherwise 0
   inputs: CpG_DNA_simple_molecule (activates)
   https://reactome.org/content/detail/R-HSA-168138 https://reactome.org/content/detail/R-HSA-168898
- TLR2TLR6CD36_complex: level 1 if PG_simple_molecule = 1; otherwise 0
   inputs: PG_simple_molecule (activates)
   PMID 30671484
   https://reactome.org/content/detail/R-HSA-181438 https://reactome.org/content/detail/R-HSA-168188 https://reactome.org/content/detail/R-HSA-168898
- XCL1XCL2XCR1_complex: level 1 if XCL1 = 1 and XCR1 = 1 or XCL2 = 1 and XCR1 = 1; otherwise 0
   inputs: XCL1 (activates), XCR1 (activates), XCL2 (activates)
   https://reactome.org/content/detail/R-HSA-380108
- AgIgGFCGR1A_complex: level 1 if AgIgG_complex = 1 and FCGR1A = 1; otherwise 0
   inputs: AgIgG_complex (activates), FCGR1A (activates)
- AgIgGFCGR3A_complex: level 1 if AgIgG_complex = 1; otherwise 0
   inputs: AgIgG_complex (activates)
   https://reactome.org/content/detail/R-HSA-2029481
- MHC1B2MTCR_complex: level 1 if MHC1B2M_complex = 1 and TCR_complex = 1; otherwise 0
   inputs: MHC1B2M_complex (activates), TCR_complex (activates)
- CD27CD70_complex: level 1 if CD27 = 1; otherwise 0
   inputs: CD27 (activates)
   https://reactome.org/content/detail/R-HSA-5668541
- AgIgGFCGR2A_complex: level 1 if AgIgG_complex = 1; otherwise 0
   inputs: AgIgG_complex (activates)
   https://reactome.org/content/detail/R-HSA-2029481
- CXCL91011CXCR3_complex: level 1 if CXCL9_Extracellular_ligands = 1 and CXCR3 = 1 or CXCL10_Extracellular_ligands = 1 and CXCR3 = 1 or CXCL11_Extracellular_ligands = 1 and CXCR3 = 1; otherwise 0
   inputs: CXCL9_Extracellular_ligands (activates), CXCR3 (activates), CXCL10_Extracellular_ligands (activates), CXCL11_Extracellular_ligands (activates)
- CXCL1CXCR2_complex: level 1 if CXCL1_Extracellular_ligands = 1 and CXCR2 = 1; otherwise 0
   inputs: CXCL1_Extracellular_ligands (activates), CXCR2 (activates)
- CXCL13CXCR5_complex: level 1 if CXCL13 = 1; otherwise 0
   inputs: CXCL13 (activates)
   https://reactome.org/content/detail/R-HSA-380108
- CCL19CCRL2_complex: level 1 if CCL19_Extracellular_ligands = 1; otherwise 0
   inputs: CCL19_Extracellular_ligands (activates)
   https://reactome.org/content/detail/R-HSA-380108
- CXCL16CXCR6_complex: level 1 if CXCL16 = 1; otherwise 0
   inputs: CXCL16 (activates)
   https://reactome.org/content/detail/R-HSA-380108
- CD40LGCD40_complex: level 1 if CD40LG = 1 and CD40 = 1; otherwise 0
   inputs: CD40LG (activates), CD40 (activates)
   https://reactome.org/content/detail/R-HSA-5668541
- RANKLRANK_complex: level 1 if TNFSF11 = 1; otherwise 0
   inputs: TNFSF11 (activates)
   https://reactome.org/content/detail/R-HSA-5668541
- CalmodulinCa2_complex: level 1 if CALM1 = 1 and ca2_ion = 1 and CAMKMT = 0; otherwise 0
   inputs: CALM1 (activates), ca2_ion (activates), CAMKMT (inhibits)
   https://reactome.org/content/detail/R-HSA-983705 https://reactome.org/content/detail/R-HSA-983695 https://reactome.org/content/detail/R-HSA-2871809
- PIP3IP3R_complex: level 1 if PI345P3_simple_molecule = 1; otherwise 0
   inputs: PI345P3_simple_molecule (activates)
   https://reactome.org/content/detail/R-HSA-983705 https://reactome.org/content/detail/R-HSA-983695 https://reactome.org/content/detail/R-HSA-2029485 https://reactome.org/content/detail/R-HSA-2871809
- LTBTNFSF14LTBR_complex: level 1 if LTB = 1 and LTBR = 1 or LTBR = 1 and TNFSF14 = 1; otherwise 0
   inputs: LTB (activates), LTBR (activates), TNFSF14 (activates)
   https://reactome.org/content/detail/R-HSA-5668541
- CCL20CCR6_complex: level 1 if CCL20 = 1; otherwise 0
   inputs: CCL20 (activates)
   https://reactome.org/content/detail/R-HSA-380108
- CXCL6CXCR1_complex: level 1 if CXCL6 = 1; otherwise 0
   inputs: CXCL6 (activates)
   https://reactome.org/content/detail/R-HSA-380108
- CX3CL1CX3CR1_complex: level 1 if CX3CL1 = 1; otherwise 0
   inputs: CX3CL1 (activates)
   https://reactome.org/content/detail/R-HSA-380108
- CCL2CCR2_complex: level 1 if CCL2_Extracellular_ligands = 1; otherwise 0
   inputs: CCL2_Extracellular_ligands (activates)
   PMID 38255988
- BAFFBAFFR_complex: level 1 if TNFSF13B_Extracellular_ligands = 1; otherwise 0
   inputs: TNFSF13B_Extracellular_ligands (activates)
   PMID 23684423
   https://reactome.org/content/detail/R-HSA-5668541
- BAFFAPRILBCMA_complex: level 1 if TNFSF13 = 1 and TNFRSF17 = 1 or TNFSF13B_Extracellular_ligands = 1 and TNFRSF17 = 1; otherwise 0
   inputs: TNFSF13 (activates), TNFRSF17 (activates), TNFSF13B_Extracellular_ligands (activates)
   PMID 23684423, PMID 23684423
   https://reactome.org/content/detail/R-HSA-5668541 https://reactome.org/content/detail/R-HSA-5668541
- CHUKCHUK_complex: level 1 if MAP3K14 = 1; otherwise 0
   inputs: MAP3K14 (activates)
   PMID 23684423
- EDAEDAR_complex: level 1 if EDA = 1; otherwise 0
   inputs: EDA (activates)
- CCL11CCR3_complex: level 1 if CCL11 = 1; otherwise 0
   inputs: CCL11 (activates)
   https://reactome.org/content/detail/R-HSA-380108
- CCL16CCR1_complex: level 1 if CCL16 = 1; otherwise 0
   inputs: CCL16 (activates)
   https://reactome.org/content/detail/R-HSA-380108
- C3aCA3R1_complex: level 1 if C3a = 1; otherwise 0
   inputs: C3a (activates)
   https://reactome.org/content/detail/R-HSA-380108
- CXCL6CXCR2_complex: level 1 if CXCL6 = 1 and CXCR2 = 1 or CXCL1_Extracellular_ligands = 1 and CXCR2 = 1; otherwise 0
   inputs: CXCL6 (activates), CXCR2 (activates), CXCL1_Extracellular_ligands (activates)
   https://reactome.org/content/detail/R-HSA-380108
- C5aC5AR1_complex: level 1 if C5a = 1; otherwise 0
   inputs: C5a (activates)
   https://reactome.org/content/detail/R-HSA-380108
- CXCL12CXCR4_complex: level 1 if CXCL12_Extracellular_ligands = 1; otherwise 0
   inputs: CXCL12_Extracellular_ligands (activates)
   https://reactome.org/content/detail/R-HSA-380108
- sialic_acidCD22_complex: level 1 if sialic_acid_simple_molecule = 1; otherwise 0
   inputs: sialic_acid_simple_molecule (activates)
   https://reactome.org/content/detail/R-HSA-983705 https://reactome.org/content/detail/R-HSA-983695
- CCL1921CCR7_complex: level 1 if CCL21_Extracellular_ligands = 1 and CCR7 = 1 or CCL19_Extracellular_ligands = 1 and CCR7 = 1; otherwise 0
   inputs: CCL21_Extracellular_ligands (activates), CCR7 (activates), CCL19_Extracellular_ligands (activates)
   https://reactome.org/content/detail/R-HSA-380108
- LXA4CCL23FPR2_complex: level 1 if LXA4 = 1 and FPR2 = 1 or FPR2 = 1 and CCL23 = 1; otherwise 0
   inputs: LXA4 (activates), FPR2 (activates), CCL23 (activates)
   https://reactome.org/content/detail/R-HSA-380108
- IL1R_complex: level 1 if IL1 = 1 and IL1R1 = 1; otherwise 0
   inputs: IL1 (activates), IL1R1 (activates)
- CCL5CCR5_complex: level 1 if CCL5_Extracellular_ligands = 1; otherwise 0
   inputs: CCL5_Extracellular_ligands (activates)
- ICOSLGICOS_complex: level 1 if ICOSLG = 1; otherwise 0
   inputs: ICOSLG (activates)
- TLR7ssRNA_complex: level 1 if ssRNA_simple_molecule = 1 and LAMP3 = 1; otherwise 0
   inputs: ssRNA_simple_molecule (activates), LAMP3 (activates)
   PMID 38472139
   https://reactome.org/content/detail/R-HSA-168181 https://reactome.org/content/detail/R-HSA-168898
- TRAF2TRAF3_complex: level 1 if (CD40LGCD40_complex = 1 or BAFFBAFFR_complex = 1 or RANKLRANK_complex = 1 or TNFTNFR2_complex = 1 or LTBTNFSF14LTBR_complex = 1 or BAFFAPRILBCMA_complex = 1 or BAFFAPRILTACI_complex = 1 or CD27CD70_complex = 1) and BIRC2_Cell = 0; otherwise 0
   inputs: CD40LGCD40_complex (activates), BAFFBAFFR_complex (activates), RANKLRANK_complex (activates), TNFTNFR2_complex (activates), LTBTNFSF14LTBR_complex (activates), BAFFAPRILBCMA_complex (activates), BAFFAPRILTACI_complex (activates), CD27CD70_complex (activates), BIRC2_Cell (inhibits)
   PMID 23684423, PMID 10903733, PMID 25866827
   https://reactome.org/content/detail/R-HSA-9758274
- LCKZAP70_complex: level 1 if MHC1B2MTCR_complex = 1 and PTPRC = 0 and PTPN6 = 0; otherwise 0
   inputs: MHC1B2MTCR_complex (activates), PTPRC (inhibits), PTPN6 (inhibits)
- CCL25CCR9_complex: level 1 if CCL25 = 1; otherwise 0
   inputs: CCL25 (activates)
- SASIGLEC1_complex: level 1 if sialic_acid_simple_molecule = 1; otherwise 0
   inputs: sialic_acid_simple_molecule (activates)
- PDL1PD1_complex: level 1 if CD279 = 1; otherwise 0
   inputs: CD279 (activates)
- TNFTNFR2_complex: level 1 if TNF_Extracellular_ligands = 1 and TNFRSF1B = 1; otherwise 0
   inputs: TNF_Extracellular_ligands (activates), TNFRSF1B (activates)
   https://reactome.org/content/detail/R-HSA-5668541
- TGFTGFBR1_complex: level 1 if TGFB1 = 1; otherwise 0
   inputs: TGFB1 (activates)
   PMID 30598637
- SMAD2SMAD3_complex: level 1 if TGFTGFBR1_complex = 1; otherwise 0
   inputs: TGFTGFBR1_complex (activates)
   PMID 30598637, PMID 32939030
- SMAD2SMAD3SMAD4_complex: level 1 if SMAD2SMAD3_complex = 1 and SMAD4 = 1; otherwise 0
   inputs: SMAD2SMAD3_complex (activates), SMAD4 (activates)
   PMID 30598637, PMID 32939030
- TNFSF15TNFRSF25_complex: level 1 if TNFSF15 = 1; otherwise 0
   inputs: TNFSF15 (activates)
   https://reactome.org/content/detail/R-HSA-5668541
- FASLFASR_complex: level 1 if FASLG = 1 and FAS = 1; otherwise 0
   inputs: FASLG (activates), FAS (activates)
- MHC1B2MLILR_complex: level 1 if MHC1B2M_complex = 1; otherwise 0
   inputs: MHC1B2M_complex (activates)
- CARD11BCL10MALT1_complex: level 1 if PRKC = 1; otherwise 0
   inputs: PRKC (activates)
- AP1_complex: level 1 if JUN_phosphorylated = 1 and FOS_phosphorylated = 1; otherwise 0
   inputs: JUN_phosphorylated (activates), FOS_phosphorylated (activates)
- NFKB1RELA_complex: level 1 if (CHUKIKBKBIKBKG_complex = 1 or NFKB1_rna = 1 or PRMT5 = 1) and TNFAIP3 = 0 and NFKBIA = 0; otherwise 0
   inputs: TNFAIP3 (inhibits), NFKBIA (inhibits), CHUKIKBKBIKBKG_complex (activates), NFKB1_rna (activates), PRMT5 (activates)
   https://reactome.org/content/detail/R-HSA-983705 https://reactome.org/content/detail/R-HSA-2871837 https://reactome.org/content/detail/R-HSA-9758274 https://reactome.org/content/detail/R-HSA-975138
- TRAILTRAILR_complex: level 1 if TNFSF10 = 1 and TNFRSF10AB = 1; otherwise 0
   inputs: TNFSF10 (activates), TNFRSF10AB (activates)
- VEGFAVEGFR2_complex: level 1 if VEGFA = 1; otherwise 0
   inputs: VEGFA (activates)
   PMID 22513453
- CD8086CTLA4_complex: level 1 if CD80 = 1 and CTLA4 = 1 or CD86 = 1 and CTLA4 = 1; otherwise 0
   inputs: CD80 (activates), CTLA4 (activates), CD86 (activates)
- FLT3LGFLT3_complex: level 1 if FLT3LG = 1; otherwise 0
   inputs: FLT3LG (activates)
- CXCL5CXCR2_complex: level 1 if CXCL5 = 1 and CXCR2 = 1; otherwise 0
   inputs: CXCL5 (activates), CXCR2 (activates)
   https://reactome.org/content/detail/R-HSA-380108
- IRF9: level 1 if IRF9_rna = 1; otherwise 0
   inputs: IRF9_rna (activates)
   https://reactome.org/content/detail/R-HSA-877300
- TYK2_phosphorylated: level 1 if (IFNAIFNAR_complex = 1 or IFNBIFNAR_complex = 1 or IL12IL12R_complex = 1) and SOCS1 = 0 and SOCS2 = 0 and SOCS3 = 0; otherwise 0
   inputs: IFNAIFNAR_complex (activates), IFNBIFNAR_complex (activates), IL12IL12R_complex (activates), SOCS1 (inhibits), SOCS2 (inhibits), SOCS3 (inhibits)
- JAK1_phosphorylated: level 1 if (IFNAIFNAR_complex = 1 or IFNGIFNGR_complex = 1 or IL7IL7R_complex = 1 or IL2IL2R_complex = 1 or IFNBIFNAR_complex = 1 or IL21IL21R_complex = 1 or IL15R_complex = 1 or IL6IL6R_complex = 1) and SOCS1 = 0 and PTPN6 = 0 and SOCS2 = 0 and SOCS3 = 0 and CISH = 0; otherwise 0
   inputs: IFNAIFNAR_complex (activates), IFNGIFNGR_complex (activates), IL7IL7R_complex (activates), SOCS1 (inhibits), IL2IL2R_complex (activates), IFNBIFNAR_complex (activates), PTPN6 (inhibits), SOCS2 (inhibits), SOCS3 (inhibits), IL21IL21R_complex (activates), IL15R_complex (activates), CISH (inhibits), IL6IL6R_complex (activates)
   PMID 34224936
   https://reactome.org/content/detail/R-HSA-877300 https://reactome.org/content/detail/R-HSA-1266695
- STAT1_phosphorylated: level 1 if (JAK1_phosphorylated = 1 or TYK2_phosphorylated = 1) and STAT1 = 1; otherwise 0
   inputs: STAT1 (activates), JAK1_phosphorylated (activates), TYK2_phosphorylated (activates)
- STAT2_phosphorylated: level 1 if TYK2_phosphorylated = 1; otherwise 0
   inputs: TYK2_phosphorylated (activates)
- JAK2_phosphorylated: level 1 if (IFNGIFNGR_complex = 1 or IL12IL12R_complex = 1 or IL6IL6R_complex = 1) and SOCS1 = 0 and SOCS2 = 0 and SOCS3 = 0; otherwise 0
   inputs: IFNGIFNGR_complex (activates), IL12IL12R_complex (activates), SOCS1 (inhibits), SOCS2 (inhibits), SOCS3 (inhibits), IL6IL6R_complex (activates)
   https://reactome.org/content/detail/R-HSA-877300
- TNFAIP3_rna: level 1 if RELANFKB1_complex = 1; otherwise 0
   inputs: RELANFKB1_complex (activates)
   PMID 26724675
- TNFAIP3: level 1 if TNFAIP3_rna = 1; otherwise 0
   inputs: TNFAIP3_rna (activates)
- Inflammation_phenotype: level 1 if OAS1 = 1 or OAS2 = 1 or OAS3 = 1 or OASL = 1 or ISG20 = 1 or IL15 = 1 or IL23A = 1 or TRIM21 = 1 or TNF_Secreted_molecules = 1 or IFITM1 = 1 or IFITM2 = 1 or IFITM3 = 1 or IFI6 = 1 or IFIT1 = 1 or IFIT2 = 1 or IFIT3 = 1 or IFIT5 = 1 or IFI35 = 1 or IFI30 = 1 or TRIM5 = 1 or TRIM6 = 1 or TRIM14 = 1 or TRIM22 = 1 or TRIM34 = 1 or IFNA_Secreted_molecules = 1 or IFNB1_Secreted_molecules = 1 or IFNG = 1 or FCGR1BP = 1 or CXCL12_Secreted_molecules = 1 or IL1B = 1 or PTGS2 = 1 or IL4 = 1 or ISG15_rna = 1 or IL2 = 1 or CSF2 = 1 or IL6 = 1 or IL17A = 1 or CXCL2 = 1 or IL10 = 1 or IL12 = 1 or CXCL3 = 1 or CXCL8 = 1 or CCL3 = 1 or CCL4 = 1; otherwise 0
   inputs: OAS1 (activates), OAS2 (activates), OAS3 (activates), OASL (activates), ISG20 (activates), IL15 (activates), IL23A (activates), TRIM21 (activates), TNF_Secreted_molecules (activates), IFITM1 (activates), IFITM2 (activates), IFITM3 (activates), IFI6 (activates), IFIT1 (activates), IFIT2 (activates), IFIT3 (activates), IFIT5 (activates), IFI35 (activates), IFI30 (activates), TRIM5 (activates), TRIM6 (activates), TRIM14 (activates), TRIM22 (activates), TRIM34 (activates), IFNA_Secreted_molecules (activates), IFNB1_Secreted_molecules (activates), IFNG (activates), FCGR1BP (activates), CXCL12_Secreted_molecules (activates), IL1B (activates), PTGS2 (activates), IL4 (activates), ISG15_rna (activates), IL2 (activates), CSF2 (activates), IL6 (activates), IL17A (activates), CXCL2 (activates), IL10 (activates), IL12 (activates), CXCL3 (activates), CXCL8 (activates), CCL3 (activates), CCL4 (activates)
- MYD88: level 1 if TIRAP = 1 or TLR7ssRNA_complex = 1 or TLR8ssRNA_complex = 1 or CpG_DNATLR9_complex = 1 or TLR5flagellin_complex = 1 or TLR10LTLR10_complex = 1 or IL1R_complex = 1; otherwise 0
   inputs: TIRAP (activates), TLR7ssRNA_complex (activates), TLR8ssRNA_complex (activates), CpG_DNATLR9_complex (activates), TLR5flagellin_complex (activates), TLR10LTLR10_complex (activates), IL1R_complex (activates)
   https://reactome.org/content/detail/R-HSA-168142https://reactome.org/content/detail/R-HSA-168176 https://reactome.org/content/detail/R-HSA-168138 https://reactome.org/content/detail/R-HSA-168181 https://reactome.org/content/detail/R-HSA-168898 https://reactome.org/content/detail/R-HSA-975871
- TRAF6: level 1 if (IRAK4IRAK12IRAKM_complex = 1 or TLR3dsRNAPolyIC_complex = 1 or TICAM1 = 1 or CD40LGCD40_complex = 1) and TNFAIP3 = 0; otherwise 0
   inputs: IRAK4IRAK12IRAKM_complex (activates), TLR3dsRNAPolyIC_complex (activates), TICAM1 (activates), CD40LGCD40_complex (activates), TNFAIP3 (inhibits)
   https://reactome.org/content/detail/R-HSA-168164 https://reactome.org/content/detail/R-HSA-975138 https://reactome.org/content/detail/R-HSA-975871 https://reactome.org/content/detail/R-HSA-975155